The cancer antioxidant regulation system in therapeutic resistance and scientific questions to be solved
The Cancer Antioxidant Regulation System in Therapeutic Resistance. Xuanhao Gu, et al. Antioxidants (Basel). 2024 Jul;13(7). PMC11274344, F6

The role of the cancer antioxidant regulation system in therapeutic resistance and scientific questions to be solved. Overall, the cancer antioxidant regulation system consists of three parts: the transcription factor network (regulator), the GSH/TRX antioxidant system (effector), and the NADPH synthesis pathway (facilitator). Among them, the important molecules that play a role in therapeutic resistance are shown in the figure. Drugs that are currently in clinical trials are also shown

Text mining of the figure suggests these Homo sapiens genes: SLC1A5, SLC7A11, SLC6A9, GLS, GCLM, GCLC, GSS, KEAP1, GLUD1, IDH1, IDH2, HSF1, ME1, ME2, ME3, NADK2, GSR, KRAS, MTHFD2, MTHFD1, ALDH1L1, NNT
